References for The Mitochondrial Cytochrome c Oxidase Assembly Protein, COX20 (COX20) Family (TC 8.A.182)

Bourens, M., A. Boulet, S.C. Leary, and A. Barrientos. (2014). Human COX20 cooperates with SCO1 and SCO2 to mature COX2 and promote the assembly of cytochrome c oxidase. Hum Mol Genet 23: 2901-2913.
Dong, H.L., Y. Ma, H. Yu, Q. Wei, J.Q. Li, G.L. Liu, H.F. Li, L. Chen, D.F. Chen, G. Bai, and Z.Y. Wu. (2021). Bi-allelic loss of function variants in COX20 gene cause autosomal recessive sensory neuronopathy. Brain 144: 2457-2470.
Szklarczyk, R., B.F. Wanschers, L.G. Nijtmans, R.J. Rodenburg, J. Zschocke, N. Dikow, M.A. van den Brand, M.G. Hendriks-Franssen, C. Gilissen, J.A. Veltman, M. Nooteboom, W.J. Koopman, P.H. Willems, J.A. Smeitink, M.A. Huynen, and L.P. van den Heuvel. (2013). A mutation in the FAM36A gene, the human ortholog of COX20, impairs cytochrome c oxidase assembly and is associated with ataxia and muscle hypotonia. Hum Mol Genet 22: 656-667.